MNXR184592: reaction in the MetaNetX namespace

Reaction: H(+) + chloride + 5-chloromaleylacetate = 2,5-dichloro-3-oxoadipate
Mass and charge balanced.

The same reaction in each source database:
- MetaCyc RXN-18363: 2,5-dichloro-3-oxoadipate => 5-chloromaleylacetate + chloride + H+
- ModelSEED rxn42409: 2,5-dichloro-3-oxoadipate = H+ + Cl- + 5-chloromaleylacetate
